Caption: Amino acid oxidation is a central part of energy metabolism. The oxidation of proline, in particular, is increasingly being recognized as critical for cellular redox control, apoptosis and suppression of cancer (–). Proline dehydrogenase (PRODH) is the first of two enzymes of the proline catabolic pathway (). It catalyzes the FAD-dependent oxidation of proline () to Δ1-pyrroline-5-carboxylate (P5C, 2). The cyclic imine P5C is hydrolyzed nonenzymatically to glutamate semialdehyde (), which is subsequently oxidized to glutamate () by P5C dehydrogenase (P5CDH). PRODH and P5CDH are separate monofunctional enzymes encoded by distinct genes in eukaryotes and some bacteria, whereas they are combined into a single bifunctional enzyme called proline utilization A (PutA) in other bacteria. Inborn errors in proline oxidation enzymes lead to hyperprolinemia disorders (), and deficiencies in PRODH have been linked to increased susceptibility to schizophrenia (–).
Paper: A Conserved Active Site Tyrosine Residue of Proline Dehydrogenase Helps Enforce the Preference for Proline over Hydroxyproline as the Substrate,. Elizabeth L. Ostrander, et al. Biochemistry. ;48(5):951-959. PMC2665022, SF1
Pathway figure: Amino acid oxidation is a central part of energy metabolism
